Text mining of the figure suggests these Homo sapiens genes: IGF1, RPS6, EIF4E

Caption: Placental mTOR as a nutrient sensing signaling pathway. mTOR integrates maternal signals such as nutrients and growth factors to modulate the transport of nutrients from the maternal to the fetal circulation. mTORC1 modulates the trafficking of AA transporters possibly through differential ubiquitination mediated by NEDD4-2. Inhibition of NEDD4-2 will result in increased localization of AA transporters in the plasma membrane (Rosario et al., , ; Chen et al., ).
Paper: Placental Responses to Changes in the Maternal Environment Determine Fetal Growth. Kris Genelyn Dimasuay, et al. Front Physiol. 2016;7:12. PMC4731498, F2
Pathway figure: Placental mTOR as a nutrient sensing signaling pathway
